Type: synthetic organic

Targets:
Plasmodium falciparum heme detoxification protein (pIC50 7.7; plasmodium falciparum fcr3; Parasite lactate dehydrogenase (pLDH) assay; PMID 30344903)
Plasmodium falciparum heme detoxification protein (pIC50 7.3; plasmodium falciparum k1; Parasite lactate dehydrogenase (pLDH) assay; PMID 30344903)

Ligand: Lys01